Text mining of the figure suggests these Homo sapiens genes: HMGCR, EGR1, GGPS1

Caption: A) Sterol regulatory element-binding proteins (SREBPs) regulate transcription of HMG-CoA reductase and other enzymes of isoprenoid biosynthesis in response to cellular sterol levels, which indirectly affects synthesis of geranylgeranyl diphosphate. B) Egr-1 regulates transcription of isoprenoid biosynthesis in response to activation of the ERK pathway, which directly regulates GGPDS expression at the transcriptional level.
Paper: Molecular mechanisms linking geranylgeranyl diphosphate synthase to cell survival and proliferation. Sherry S. Agabiti, et al. Mol Membr Biol. ;33(1-2):1-11. PMC5532733, F2
Pathway figure: Molecular mechanisms linking geranylgeranyl diphosphate synthase to cell survival and proliferation
